Reaction catalysed:
- tRNA(Ser) + L-serine + ATP = L-seryl-tRNA(Ser) + AMP + diphosphate + H(+)
- tRNA(Sec) + L-serine + ATP = L-seryl-tRNA(Sec) + AMP + diphosphate + H(+)
Rhea reactions: tRNA(Ser) + L-serine + ATP = L-seryl-tRNA(Ser) + AMP + diphosphate + H(+) (RHEA:12292); tRNA(Sec) + L-serine + ATP = L-seryl-tRNA(Sec) + AMP + diphosphate + H(+) (RHEA:42580)
Cofactors recorded on its proteins: Zn(2+) (12), Mg(2+) (1)
Pathways recorded on its proteins:
- Aminoacyl-tRNA biosynthesis; selenocysteinyl-tRNA(Sec) biosynthesis; L-seryl-tRNA(Sec) from L-serine and tRNA(Sec) (813)

- Metallosphaera sedula (strain ATCC 51363 / DSM 5348 / JCM 9185 / NBRC 15509 / TH2): serS (A4YI40)
- Metamycoplasma arthritidis (strain 158L3-1) (Mycoplasma arthritidis): serS (B3PNG9)
- Methanocaldococcus jannaschii (strain ATCC 43067 / DSM 2661 / JAL-1 / JCM 10045 / NBRC 100440) (Methanococcus jannaschii): serS (Q58477)
- Methanocella arvoryzae (strain DSM 22066 / NBRC 105507 / MRE50): serS (Q0W8S5)
- Methanococcoides burtonii (strain DSM 6242 / NBRC 107633 / OCM 468 / ACE-M): serS (Q12TN5)
- Methanococcus aeolicus (strain ATCC BAA-1280 / DSM 17508 / OCM 812 / Nankai-3): serS (A6UX37)
- Methanococcus maripaludis (strain C5 / ATCC BAA-1333): serS (A4FXR4)
- Methanococcus maripaludis (strain C6 / ATCC BAA-1332): serS (A9AB64)
- Methanococcus maripaludis (strain C7 / ATCC BAA-1331): serS (A6VFH1)
- Methanococcus maripaludis (strain DSM 14266 / JCM 13030 / NBRC 101832 / S2 / LL): serS (O30520)
- Methanococcus vannielii (strain ATCC 35089 / DSM 1224 / JCM 13029 / OCM 148 / SB): serS (A6UN84)
- Methanocorpusculum labreanum (strain ATCC 43576 / DSM 4855 / Z): serS (A2SRC6)
- Methanoculleus marisnigri (strain ATCC 35101 / DSM 1498 / JR1): serS (A3CTP4)
- Methanopyrus kandleri (strain AV19 / DSM 6324 / JCM 9639 / NBRC 100938): serS (Q8TVD2)
- Methanoregula boonei (strain DSM 21154 / JCM 14090 / 6A8): serS (A7I890)
- Methanosarcina acetivorans (strain ATCC 35395 / DSM 2834 / JCM 12185 / C2A): serS (Q8TIU3)
- Methanosarcina barkeri (strain Fusaro / DSM 804): serS2 (Q46AN5), serS1 (Q46F20)
- Methanosarcina mazei (strain ATCC BAA-159 / DSM 3647 / Goe1 / Go1 / JCM 11833 / OCM 88) (Methanosarcina frisia): serS (Q8PYJ6)
- Methanosphaera stadtmanae (strain ATCC 43021 / DSM 3091 / JCM 11832 / MCB-3): serS (Q2NEU9)
- Methanospirillum hungatei JF-1 (strain ATCC 27890 / DSM 864 / NBRC 100397 / JF-1): serS (Q2FS27)
- Methanothermobacter thermautotrophicus (strain ATCC 29096 / DSM 1053 / JCM 10044 / NBRC 100330 / Delta H) (Methanobacterium thermoautotrophicum): serS (O27194)
- Methanothrix thermoacetophila (strain DSM 6194 / JCM 14653 / NBRC 101360 / PT) (Methanosaeta thermophila): serS (A0B5E9)
- Methylacidiphilum infernorum (isolate V4) (Methylokorus infernorum (strain V4)): serS (B3DX68)
- Methylibium petroleiphilum (strain ATCC BAA-1232 / LMG 22953 / PM1): serS (A2SJA7)
- Methylobacillus flagellatus (strain ATCC 51484 / DSM 6875 / VKM B-1610 / KT): serS (Q1H290)
- Methylobacterium nodulans (strain LMG 21967 / CNCM I-2342 / ORS 2060): serS (B8IN20)
- Methylobacterium sp. (strain 4-46): serS (B0UD12)
- Methylocella silvestris (strain DSM 15510 / CIP 108128 / LMG 27833 / NCIMB 13906 / BL2): serS (B8ELG9)
- Methylococcus capsulatus (strain ATCC 33009 / NCIMB 11132 / Bath): serS (Q606P5)
- Methylorubrum extorquens (strain CM4 / NCIMB 13688) (Methylobacterium extorquens): serS (B7KPY5)
- Methylorubrum extorquens (strain PA1) (Methylobacterium extorquens): serS (A9VY49)
- Methylorubrum populi (strain ATCC BAA-705 / NCIMB 13946 / BJ001) (Methylobacterium populi): serS (B1ZJ12)
- Micrococcus luteus (strain ATCC 4698 / DSM 20030 / JCM 1464 / CCM 169 / CCUG 5858 / IAM 1056 / NBRC 3333 / NCIMB 9278 / NCTC 2665 / VKM Ac-2230) (Micrococcus lysodeikticus): serS (C5C878)
- Microcystis aeruginosa (strain NIES-843 / IAM M-2473): serS (B0JTT9)
- Moorella thermoacetica (strain ATCC 39073 / JCM 9320): serS (Q2RMH8)
- Mus musculus (Mouse): Sars1 (P26638), Sars2 (Q9JJL8)
- Mycobacterium avium (strain 104): serS (A0Q999)
- Mycobacterium bovis (strain ATCC BAA-935 / AF2122/97): serS (P67562)
- Mycobacterium bovis (strain BCG / Pasteur 1173P2): serS (A1KQG9)
- Mycobacterium bovis (strain BCG / Tokyo 172 / ATCC 35737 / TMC 1019): serS (C1AIU0)
- Mycobacterium leprae (strain Br4923): serS (B8ZTU5)
- Mycobacterium leprae (strain TN): serS (Q9CDC1)
- Mycobacterium marinum (strain ATCC BAA-535 / M): serS (B2HMM1)
- Mycobacterium sp. (strain JLS): serS (A3Q7P6)
- Mycobacterium sp. (strain KMS): serS (A1UN98)
- Mycobacterium sp. (strain MCS): serS (Q1B1V1)
- Mycobacterium tuberculosis (strain ATCC 25177 / H37Ra): serS (A5U9G3)
- Mycobacterium tuberculosis (strain ATCC 25618 / H37Rv): serS (P9WFT7)
- Mycobacterium tuberculosis (strain CDC 1551 / Oshkosh): serS (P9WFT6)
- Mycobacterium ulcerans (strain Agy99): serS (A0PX13)
- Mycobacteroides abscessus (strain ATCC 19977 / DSM 44196 / CCUG 20993 / CIP 104536 / JCM 13569 / NCTC 13031 / TMC 1543 / L948) (Mycobacterium abscessus): serS (B1MEI9)
- Mycolicibacterium paratuberculosis (strain ATCC BAA-968 / K-10) (Mycobacterium paratuberculosis): serS (Q745I8)
- Mycolicibacterium smegmatis (strain ATCC 700084 / mc(2)155) (Mycobacterium smegmatis): serS (A0R638)
- Mycolicibacterium vanbaalenii (strain DSM 7251 / JCM 13017 / BCRC 16820 / KCTC 9966 / NRRL B-24157 / PYR-1) (Mycobacterium vanbaalenii): serS (A1TGX4)
- Mycoplasma capricolum subsp. capricolum (strain California kid / ATCC 27343 / NCTC 10154): serS (Q2SR32)
- Mycoplasma mobile (strain ATCC 43663 / 163K / NCTC 11711) (Mesomycoplasma mobile): serS (Q6KIJ8)
- Mycoplasma mycoides subsp. mycoides SC (strain CCUG 32753 / NCTC 10114 / PG1): serS (Q6MUG5)
- Mycoplasmoides gallisepticum (strain R(low / passage 15 / clone 2)) (Mycoplasma gallisepticum): serS (Q7NAD6)
- Mycoplasmoides genitalium (strain ATCC 33530 / DSM 19775 / NCTC 10195 / G37) (Mycoplasma genitalium): serS (P47251)
- Mycoplasmoides pneumoniae (strain ATCC 29342 / M129 / Subtype 1) (Mycoplasma pneumoniae): serS (P75107)
- Mycoplasmopsis agalactiae (strain NCTC 10123 / CIP 59.7 / PG2) (Mycoplasma agalactiae): serS (A5IXJ4)
- Mycoplasmopsis pulmonis (strain UAB CTIP) (Mycoplasma pulmonis): serS (Q98RH5)
- Myxococcus xanthus (strain DK1622): serS (Q1DAZ4)
- Natranaerobius thermophilus (strain ATCC BAA-1301 / DSM 18059 / JW/NM-WN-LF): serS (B2A2Z8)
- Nautilia profundicola (strain ATCC BAA-1463 / DSM 18972 / AmH): serS (B9L7B0)
- Neisseria gonorrhoeae (strain ATCC 700825 / FA 1090): serS (Q5F752)
- Neisseria gonorrhoeae (strain NCCP11945): serS (B4RN50)
- Neisseria meningitidis serogroup A / serotype 4A (strain DSM 15465 / Z2491): serS (Q9JT77)
- Neisseria meningitidis serogroup B (strain ATCC BAA-335 / MC58): serS (Q9JY95)
- Neisseria meningitidis serogroup C (strain 053442): serS (A9M1Q6)
- Neisseria meningitidis serogroup C / serotype 2a (strain ATCC 700532 / DSM 15464 / FAM18): serS (A1KV93)
- Nitratidesulfovibrio vulgaris (strain ATCC 29579 / DSM 644 / CCUG 34227 / NCIMB 8303 / VKM B-1760 / Hildenborough) (Desulfovibrio vulgaris): serS (Q72FH6)
- Nitratidesulfovibrio vulgaris (strain DP4) (Desulfovibrio vulgaris): serS (A1VH35)
- Nitratidesulfovibrio vulgaris (strain DSM 19637 / Miyazaki F) (Desulfovibrio vulgaris): serS (B8DQP8)
- Nitratiruptor sp. (strain SB155-2): serS (A6Q4S8)
- Nitrobacter hamburgensis (strain DSM 10229 / NCIMB 13809 / X14): serS (Q1QME2)
- Nitrosococcus oceani (strain ATCC 19707 / BCRC 17464 / JCM 30415 / NCIMB 11848 / C-107): serS (Q3JCA2)
- Nitrosomonas europaea (strain ATCC 19718 / CIP 103999 / KCTC 2705 / NBRC 14298): serS (Q820S5)
- Nitrosomonas eutropha (strain DSM 101675 / C91 / Nm57): serS (Q0AJC4)
- Nitrosopumilus maritimus (strain SCM1): serS (A9A4V3)
- Nitrosospira multiformis (strain ATCC 25196 / NCIMB 11849 / C 71): serS (Q2YCN3)
- Nocardia farcinica (strain IFM 10152): serS (Q5Z3K9)
- Nocardioides sp. (strain ATCC BAA-499 / JS614): serS (A1SD34)
- Nostoc punctiforme (strain ATCC 29133 / PCC 73102): serS (B2J6K8)
- Nostoc sp. (strain PCC 7120 / SAG 25.82 / UTEX 2576): serS (Q8YQ59)
- Novosphingobium aromaticivorans (strain ATCC 700278 / DSM 12444 / CCUG 56034 / CIP 105152 / NBRC 16084 / F199): serS (Q2GA28)
- Oceanobacillus iheyensis (strain DSM 14371 / CIP 107618 / JCM 11309 / KCTC 3954 / HTE831): serS (Q8EU77)
- Oenococcus oeni (strain ATCC BAA-331 / PSU-1): serS (Q04GM3)
- Oleidesulfovibrio alaskensis (strain ATCC BAA-1058 / DSM 17464 / G20) (Desulfovibrio alaskensis): serS (Q316Z9)
- Onion yellows phytoplasma (strain OY-M): serS (Q6YRD2)
- Orientia tsutsugamushi (strain Boryong) (Rickettsia tsutsugamushi): serS (A5CDU5)
- Orientia tsutsugamushi (strain Ikeda) (Rickettsia tsutsugamushi): serS (B3CQX9)
- Oryctolagus cuniculus (Rabbit): SARS1 (P13642)
- Paenarthrobacter aurescens (strain TC1): serS (A1R120)
- Paraburkholderia phymatum (strain DSM 17167 / CIP 108236 / LMG 21445 / STM815) (Burkholderia phymatum): serS (B2JEF5)
- Paraburkholderia phytofirmans (strain DSM 17436 / LMG 22146 / PsJN) (Burkholderia phytofirmans): serS (B2T1A6)
- Paraburkholderia xenovorans (strain LB400): serS (Q143D9)
- Paracidovorax citrulli (strain AAC00-1) (Acidovorax citrulli): serS (A1TTM6)
- Paracoccus denitrificans (strain Pd 1222): serS (A1B4S2)
- Paramagnetospirillum magneticum (strain ATCC 700264 / AMB-1) (Magnetospirillum magneticum): serS (Q2W4A0)
- Parasynechococcus marenigrum (strain WH8102): serS (Q7U518)
- Parvibaculum lavamentivorans (strain DS-1 / DSM 13023 / NCIMB 13966): serS (A7HXK4)
- Pasteurella multocida (strain Pm70): serS (P57836)
- Pectobacterium atrosepticum (strain SCRI 1043 / ATCC BAA-672) (Erwinia carotovora subsp. atroseptica): serS (Q6D3V0)
- Pectobacterium carotovorum subsp. carotovorum (strain PC1): serS (C6DF54)
- Pediococcus pentosaceus (strain ATCC 25745 / CCUG 21536 / LMG 10740 / 183-1w): serS (Q03EA5)
- Pelagibacter ubique (strain HTCC1062): serS (Q4FM02)
- Pelobacter propionicus (strain DSM 2379 / NBRC 103807 / OttBd1): serS (A1ALM7)
- Pelodictyon phaeoclathratiforme (strain DSM 5477 / BU-1): serS (B4SF71)
- Pelotomaculum thermopropionicum (strain DSM 13744 / JCM 10971 / SI): serS (A5D6D5)
- Petrotoga mobilis (strain DSM 10674 / SJ95): serS (A9BEX3)
- Phenylobacterium zucineum (strain HLK1): serS (B4RDI1)
- Photobacterium profundum (strain SS9): serS (Q6LT00)
- Photorhabdus laumondii subsp. laumondii (strain DSM 15139 / CIP 105565 / TT01) (Photorhabdus luminescens subsp. laumondii): serS (Q7N6E7)
- Phytoplasma mali (strain AT): serS (B3R0F5)
- Picosynechococcus sp. (strain ATCC 27264 / PCC 7002 / PR-6) (Agmenellum quadruplicatum): serS (B1XJM0)
- Picrophilus torridus (strain ATCC 700027 / DSM 9790 / JCM 10055 / NBRC 100828 / KAW 2/3): serS (Q6KZN5)
- Plasmodium falciparum (isolate 3D7): PF3D7_1216000 (Q8I5P7)
- Polaromonas naphthalenivorans (strain CJ2): serS (A1VSK4)
- Polynucleobacter asymbioticus (strain DSM 18221 / CIP 109841 / QLW-P1DMWA-1) (Polynucleobacter necessarius subsp. asymbioticus): serS (A4SWP6)
- Polynucleobacter necessarius subsp. necessarius (strain STIR1): serS (B1XVE1)
- Pongo abelii (Sumatran orangutan) (Pongo pygmaeus abelii): SARS1 (Q5R9K9)
- Prochlorococcus marinus (strain AS9601): serS (A2BSA4)
- Prochlorococcus marinus (strain MIT 9215): serS (A8G5Y6)
- Prochlorococcus marinus (strain MIT 9301): serS (A3PE37)
- Prochlorococcus marinus (strain MIT 9303): serS (A2C798)
- Prochlorococcus marinus (strain MIT 9313): serS (Q7V608)
- Prochlorococcus marinus (strain MIT 9515): serS (A2BXQ6)
- Prochlorococcus marinus (strain NATL1A): serS (A2C409)
- Prochlorococcus marinus (strain NATL2A): serS (Q46JN0)
- Prochlorococcus marinus (strain SARG / CCMP1375 / SS120): serS (Q7VAZ8)
- Prochlorococcus marinus subsp. pastoris (strain CCMP1986 / NIES-2087 / MED4): serS (Q7V0R7)
- Prosthecochloris aestuarii (strain DSM 271 / SK 413): serS (B4S6M3)
- Proteus mirabilis (strain HI4320): serS (B4EV93)
- Pseudarthrobacter chlorophenolicus (strain ATCC 700700 / DSM 12829 / CIP 107037 / JCM 12360 / KCTC 9906 / NCIMB 13794 / A6) (Arthrobacter chlorophenolicus): serS (B8H9Q1)
- Pseudoalteromonas atlantica (strain T6c / ATCC BAA-1087): serS (Q15T16)
- Pseudoalteromonas translucida (strain TAC 125): serS (Q3IH21)
- Pseudomonas aeruginosa (strain ATCC 15692 / DSM 22644 / CIP 104116 / JCM 14847 / LMG 12228 / 1C / PRS 101 / PAO1): serS (Q9I0M6)
- Pseudomonas aeruginosa (strain LESB58): serS (B7UW10)
- Pseudomonas aeruginosa (strain UCBPP-PA14): serS (Q02NA4)
- Pseudomonas entomophila (strain DSM 28517 / CCUG 61470 / CECT 7985 / L48): serS (Q1IBD0)
- Pseudomonas fluorescens (strain ATCC BAA-477 / NRRL B-23932 / Pf-5): serS (Q4K9V7)
- Pseudomonas fluorescens (strain Pf0-1): serS (Q3KA84)
- Pseudomonas fluorescens (strain SBW25): serS (C3JY54)
- Pseudomonas paraeruginosa (strain DSM 24068 / PA7) (Pseudomonas aeruginosa (strain PA7)): serS (A6V4H5)
- Pseudomonas putida (strain ATCC 47054 / DSM 6125 / CFBP 8728 / NCIMB 11950 / KT2440): serS (Q88FT2)
- Pseudomonas putida (strain ATCC 700007 / DSM 6899 / JCM 31910 / BCRC 17059 / LMG 24140 / F1): serS (A5W1H6)
- Pseudomonas putida (strain GB-1): serS (B0KLW8)
- Pseudomonas putida (strain W619): serS (B1JBE0)
- Pseudomonas savastanoi pv. phaseolicola (strain 1448A / Race 6) (Pseudomonas syringae pv. phaseolicola (strain 1448A / Race 6)): serS (Q48H74)
- Pseudomonas syringae pv. syringae (strain B728a): serS (Q4ZRL5)
- Pseudomonas syringae pv. tomato (strain ATCC BAA-871 / DC3000): serS (Q87ZS9)
- Pseudothermotoga lettingae (strain ATCC BAA-301 / DSM 14385 / NBRC 107922 / TMO) (Thermotoga lettingae): serS (A8F3R6)
- Psychrobacter arcticus (strain DSM 17307 / VKM B-2377 / 273-4): serS (Q4FR92)
- Psychrobacter cryohalolentis (strain ATCC BAA-1226 / DSM 17306 / VKM B-2378 / K5): serS (Q1Q9M6)
- Psychrobacter sp. (strain PRwf-1): serS (A5WFN9)
- Psychromonas ingrahamii (strain DSM 17664 / CCUG 51855 / 37): serS (A1SVE4)
- Pyrobaculum aerophilum (strain ATCC 51768 / DSM 7523 / JCM 9630 / CIP 104966 / NBRC 100827 / IM2): serS (Q8ZTP4)
- Pyrobaculum calidifontis (strain DSM 21063 / JCM 11548 / VA1): serS (A3MX52)
- Pyrobaculum islandicum (strain DSM 4184 / JCM 9189 / GEO3): serS (A1RRX4)
- Pyrobaculum neutrophilum (strain DSM 2338 / JCM 9278 / NBRC 100436 / V24Sta) (Thermoproteus neutrophilus): serS (B1Y9Y4)
- Pyrococcus abyssi (strain GE5 / Orsay): serS (Q9UZ21)
- Pyrococcus furiosus (strain ATCC 43587 / DSM 3638 / JCM 8422 / Vc1): serS (Q8U1K2)
- Pyrococcus horikoshii (strain ATCC 700860 / DSM 12428 / JCM 9974 / NBRC 100139 / OT-3): serS (O58441)
- Ralstonia nicotianae (strain ATCC BAA-1114 / GMI1000) (Ralstonia solanacearum): serS (Q8XWY3)
- Ralstonia pickettii (strain 12J): serS (B2U9Y5)
- Rattus norvegicus (Rat): Sars1 (Q6P799)
- Rhizobium etli (strain ATCC 51251 / DSM 11541 / JCM 21823 / NBRC 15573 / CFN 42): serS (Q2K967)
- Rhizobium etli (strain CIAT 652): serS (B3PXU3)
- Rhizobium johnstonii (strain DSM 114642 / LMG 32736 / 3841) (Rhizobium leguminosarum bv. viciae): serS (Q1MHM2)
- Rhizobium leguminosarum bv. trifolii (strain WSM2304): serS (B5ZMG0)
- Rhizobium meliloti (strain 1021) (Ensifer meliloti) (Sinorhizobium meliloti): serS (Q92Q22)
- Rhizobium rhizogenes (strain K84 / ATCC BAA-868) (Agrobacterium radiobacter): serS (B9JEH1)
- Rhizorhabdus wittichii (strain DSM 6014 / CCUG 31198 / JCM 15750 / NBRC 105917 / EY 4224 / RW1) (Sphingomonas wittichii): serS (A5V3Y9)
- Rhodococcus jostii (strain RHA1): serS (Q0S9E8)
- Rhodococcus opacus (strain B4): serS (C1B914)
- Rhodopirellula baltica (strain DSM 10527 / NCIMB 13988 / SH1): serS (Q7UXX6)
- Rhodopseudomonas palustris (strain ATCC BAA-98 / CGA009): serS (Q6N5X5)
- Rhodopseudomonas palustris (strain BisA53): serS (Q07N47)
- Rhodopseudomonas palustris (strain BisB18): serS (Q214W8)
- Rhodopseudomonas palustris (strain BisB5): serS (Q136H4)
- Rhodopseudomonas palustris (strain HaA2): serS (Q2IWG6)
- Rhodopseudomonas palustris (strain TIE-1): serS (B3Q6H9)
- Rhodospirillum centenum (strain ATCC 51521 / SW): serS (B6ISM1)
- Rhodospirillum rubrum (strain ATCC 11170 / ATH 1.1.1 / DSM 467 / LMG 4362 / NCIMB 8255 / S1): serS (Q2RTH5)
- Rickettsia africae (strain ESF-5): serS (C3PLR3)
- Rickettsia akari (strain Hartford): serS (A8GPX3)
- Rickettsia bellii (strain OSU 85-389): serS (A8GY58)
- Rickettsia bellii (strain RML369-C): serS (Q1RKF4)
- Rickettsia canadensis (strain McKiel): serS (A8EZY3)
- Rickettsia conorii (strain ATCC VR-613 / Malish 7): serS (Q92GA7)
- Rickettsia felis (strain ATCC VR-1525 / URRWXCal2) (Rickettsia azadi): serS (Q4UK35)
- Rickettsia massiliae (strain Mtu5): serS (A8F2S3)
- Rickettsia peacockii (strain Rustic): serS (C4K208)
- Rickettsia prowazekii (strain Madrid E): serS (Q9ZCG5)
- Rickettsia rickettsii (strain Iowa): serS (B0BV96)
- Rickettsia rickettsii (strain Sheila Smith): serS (A8GTQ7)
- Rickettsia typhi (strain ATCC VR-144 / Wilmington): serS (Q68VW6)
- Rippkaea orientalis (strain PCC 8801 / RF-1) (Cyanothece sp. (strain PCC 8801)): serS (B7JY63)
- Roseiflexus castenholzii (strain DSM 13941 / HLO8): serS (A7NJB8)
- Roseiflexus sp. (strain RS-1): serS (A5UYX1)
- Roseobacter denitrificans (strain ATCC 33942 / OCh 114) (Erythrobacter sp. (strain OCh 114)) (Roseobacter denitrificans): serS (Q166J5)
- Rubrobacter xylanophilus (strain DSM 9941 / JCM 11954 / NBRC 16129 / PRD-1): serS (Q1AX26)
- Ruegeria pomeroyi (strain ATCC 700808 / DSM 15171 / DSS-3) (Silicibacter pomeroyi): serS (Q5LR07)
- Ruegeria sp. (strain TM1040) (Silicibacter sp.): serS (Q1GHY9)
- Saccharolobus islandicus (strain L.S.2.15 / Lassen #1) (Sulfolobus islandicus): serS (C3MQH9)
- Saccharolobus islandicus (strain M.14.25 / Kamchatka #1) (Sulfolobus islandicus): serS (C3MW57)
- Saccharolobus islandicus (strain M.16.27) (Sulfolobus islandicus): serS (C3N6A0)
- Saccharolobus islandicus (strain M.16.4 / Kamchatka #3) (Sulfolobus islandicus): serS (C4KHR4)
- Saccharolobus islandicus (strain Y.G.57.14 / Yellowstone #1) (Sulfolobus islandicus): serS (C3NEQ7)
- Saccharolobus islandicus (strain Y.N.15.51 / Yellowstone #2) (Sulfolobus islandicus): serS (C3NGY7)
- Saccharolobus solfataricus (strain ATCC 35092 / DSM 1617 / JCM 11322 / P2) (Sulfolobus solfataricus): serS (O33780)
- Saccharomyces cerevisiae (strain ATCC 204508 / S288c) (Baker's yeast): SES1 (P07284), DIA4 (P38705)
- Saccharophagus degradans (strain 2-40 / ATCC 43961 / DSM 17024): serS (Q21K22)
- Salinibacter ruber (strain DSM 13855 / M31): serS (Q2S1G4)
- Salmonella agona (strain SL483): serS (B5F146)
- Salmonella arizonae (strain ATCC BAA-731 / CDC346-86 / RSK2980): serS (A9MHZ1)
- Salmonella choleraesuis (strain SC-B67): serS (Q57R38)
- Salmonella dublin (strain CT_02021853): serS (B5FQ36)
- Salmonella enteritidis PT4 (strain P125109): serS (B5QYP4)
- Salmonella gallinarum (strain 287/91 / NCTC 13346): serS (B5R8I1)
- Salmonella heidelberg (strain SL476): serS (B4TD24)
- Salmonella newport (strain SL254): serS (B4T128)
- Salmonella paratyphi A (strain AKU_12601): serS (B5BBR2)
- Salmonella paratyphi A (strain ATCC 9150 / SARB42): serS (Q5PGI6)
- Salmonella paratyphi B (strain ATCC BAA-1250 / SPB7): serS (A9N7X6)
- Salmonella paratyphi C (strain RKS4594): serS (C0PXT0)
- Salmonella schwarzengrund (strain CVM19633): serS (B4TRS5)
- Salmonella typhi: serS (P67564)
- Salmonella typhimurium (strain LT2 / SGSC1412 / ATCC 700720): serS (P67563)
- Schizosaccharomyces pombe (strain 972 / ATCC 24843) (Fission yeast): SPAC29A4.15 (O14018), dia4 (Q9UTB2)
- Serratia proteamaculans (strain 568): serS (A8GCF0)
- Shewanella amazonensis (strain ATCC BAA-1098 / SB2B): serS (A1S6H5)
- Shewanella baltica (strain OS155 / ATCC BAA-1091): serS (A3D4J4)
- Shewanella baltica (strain OS185): serS (A6WNG1)
- Shewanella baltica (strain OS195): serS (A9L269)
- Shewanella baltica (strain OS223): serS (B8EET7)
- Shewanella denitrificans (strain OS217 / ATCC BAA-1090 / DSM 15013): serS (Q12NE5)
- Shewanella frigidimarina (strain NCIMB 400): serS (Q083B6)
- Shewanella halifaxensis (strain HAW-EB4): serS (B0TUP4)
- Shewanella loihica (strain ATCC BAA-1088 / PV-4): serS (A3QEI8)
- Shewanella oneidensis (strain ATCC 700550 / JCM 31522 / CIP 106686 / LMG 19005 / NCIMB 14063 / MR-1): serS (Q8EEQ9)
- Shewanella pealeana (strain ATCC 700345 / ANG-SQ1): serS (A8H4R2)
- Shewanella piezotolerans (strain WP3 / JCM 13877): serS (B8CP82)
- Shewanella putrefaciens (strain CN-32 / ATCC BAA-453): serS (A4Y6Z5)
- Shewanella sediminis (strain HAW-EB3): serS (A8FV67)
- Shewanella sp. (strain ANA-3): serS (A0KWW5)
- Shewanella sp. (strain MR-4): serS (Q0HIS7)
- Shewanella sp. (strain MR-7): serS (Q0HV57)
- Shewanella sp. (strain W3-18-1): serS (A1RJJ4)
- Shewanella woodyi (strain ATCC 51908 / MS32): serS (B1KG49)
- Shigella boydii serotype 18 (strain CDC 3083-94 / BS512): serS (B2TUI5)
- Shigella boydii serotype 4 (strain Sb227): serS (Q323L0)
- Shigella dysenteriae serotype 1 (strain Sd197): serS (Q32E12)
- Shigella flexneri: serS (P0A8L4)
- Shigella flexneri serotype 5b (strain 8401): serS (Q0T8M9)
- Shigella sonnei (strain Ss046): serS (Q3Z3M7)
- Shouchella clausii (strain KSM-K16) (Alkalihalobacillus clausii): serS (Q5WM19)
- Sinorhizobium fredii (strain NBRC 101917 / NGR234): serS (C3MBU2)
- Sinorhizobium medicae (strain WSM419) (Ensifer medicae): serS (A6U8N8)
- Sodalis glossinidius (strain morsitans): serS (Q2NTY9)
- Solibacter usitatus (strain Ellin6076): serS (Q024V4)
- Solidesulfovibrio magneticus (strain ATCC 700980 / DSM 13731 / RS-1) (Desulfovibrio magneticus): serS (C4XHA0)
- Sorangium cellulosum (strain So ce56) (Polyangium cellulosum (strain So ce56)): serS (A9FM88)
- Sphingopyxis alaskensis (strain DSM 13593 / LMG 18877 / RB2256) (Sphingomonas alaskensis): serS (Q1GV79)
- Staphylococcus aureus (strain COL): serS (Q5HJY7)
- Staphylococcus aureus (strain JH1): serS (A6TXF9)
- Staphylococcus aureus (strain JH9): serS (A5INQ0)
- Staphylococcus aureus (strain MRSA252): serS (Q6GKT6)
- Staphylococcus aureus (strain MSSA476): serS (Q6GD81)
- Staphylococcus aureus (strain MW2): serS (Q8NYY2)
- Staphylococcus aureus (strain Mu3 / ATCC 700698): serS (A7WWP0)
- Staphylococcus aureus (strain Mu50 / ATCC 700699): serS (P61083)
- Staphylococcus aureus (strain N315): serS (P99178)
- Staphylococcus aureus (strain NCTC 8325 / PS 47): serS (P95689)
- Staphylococcus aureus (strain Newman): serS (A6QD48)
- Staphylococcus aureus (strain USA300 / TCH1516): serS (A8YYT2)
- Staphylococcus aureus (strain USA300): serS (Q2FKP7)
- Staphylococcus aureus (strain bovine RF122 / ET3-1): serS (Q2YUR2)
- Staphylococcus carnosus (strain TM300): serS (B9DPW5)
- Staphylococcus epidermidis (strain ATCC 12228 / FDA PCI 1200): serS (Q8CU95)
- Staphylococcus epidermidis (strain ATCC 35984 / DSM 28319 / BCRC 17069 / CCUG 31568 / BM 3577 / RP62A): serS (Q5HK07)
- Staphylococcus haemolyticus (strain JCSC1435): serS (Q4LAK8)
- Staphylococcus saprophyticus subsp. saprophyticus (strain ATCC 15305 / DSM 20229 / NCIMB 8711 / NCTC 7292 / S-41): serS (Q4A172)
- Staphylothermus marinus (strain ATCC 43588 / DSM 3639 / JCM 9404 / F1): serS (A3DP85)
- Stenotrophomonas maltophilia (strain K279a): serS (B2FKE4)
- Stenotrophomonas maltophilia (strain R551-3): serS (B4SP40)
- Streptococcus agalactiae serotype III (strain NEM316): serS (P67565)
- Streptococcus agalactiae serotype Ia (strain ATCC 27591 / A909 / CDC SS700): serS (Q3K326)
- Streptococcus agalactiae serotype V (strain ATCC BAA-611 / 2603 V/R): serS (P67566)
- Streptococcus equi subsp. equi (strain 4047): serS (C0M858)
- Streptococcus equi subsp. zooepidemicus (strain H70): serS (C0ME07)
- Streptococcus equi subsp. zooepidemicus (strain MGCS10565): serS (B4U1C3)
- Streptococcus gordonii (strain Challis / ATCC 35105 / BCRC 15272 / CH1 / DL1 / V288): serS (A8AYV0)
- Streptococcus mutans serotype c (strain ATCC 700610 / UA159): serS (Q8DSB7)
- Streptococcus pneumoniae (strain 70585): serS (C1C5E8)
- Streptococcus pneumoniae (strain ATCC 700669 / Spain 23F-1): serS (B8ZLH8)
- Streptococcus pneumoniae (strain ATCC BAA-255 / R6): serS (Q8DR22)
- Streptococcus pneumoniae (strain Hungary19A-6): serS (B1I9K5)
- Streptococcus pneumoniae (strain JJA): serS (C1CCH7)
- Streptococcus pneumoniae (strain P1031): serS (C1CIR2)
- Streptococcus pneumoniae (strain Taiwan19F-14): serS (C1CPS1)
- Streptococcus pneumoniae serotype 19F (strain G54): serS (B5E7F2)
- Streptococcus pneumoniae serotype 2 (strain D39 / NCTC 7466): serS (Q04M63)
- Streptococcus pneumoniae serotype 4 (strain ATCC BAA-334 / TIGR4): serS (Q97SG0)
- Streptococcus pyogenes serotype M1: serS (Q99YE2)
- Streptococcus pyogenes serotype M12 (strain MGAS2096): serS (Q1JA99)
- Streptococcus pyogenes serotype M12 (strain MGAS9429): serS (Q1JKF1)
- Streptococcus pyogenes serotype M18 (strain MGAS8232): serS (Q8NZN7)
- Streptococcus pyogenes serotype M2 (strain MGAS10270): serS (Q1JFE4)
- Streptococcus pyogenes serotype M28 (strain MGAS6180): serS (Q48RS8)
- Streptococcus pyogenes serotype M3 (strain ATCC BAA-595 / MGAS315): serS (P0DG56)
- Streptococcus pyogenes serotype M3 (strain SSI-1): serS (P0DG57)
- Streptococcus pyogenes serotype M4 (strain MGAS10750): serS (Q1J594)
- Streptococcus pyogenes serotype M49 (strain NZ131): serS (B5XHX4)
- Streptococcus pyogenes serotype M5 (strain Manfredo): serS (A2RCY1)
- Streptococcus pyogenes serotype M6 (strain ATCC BAA-946 / MGAS10394): serS (Q5XAF1)
- Streptococcus sanguinis (strain SK36): serS (A3CQ45)
- Streptococcus thermophilus (strain ATCC BAA-491 / LMD-9): serS (Q03MA3)
- Streptococcus uberis (strain ATCC BAA-854 / 0140J): serS (B9DVD8)
- Streptomyces avermitilis (strain ATCC 31267 / DSM 46492 / JCM 5070 / NBRC 14893 / NCIMB 12804 / NRRL 8165 / MA-4680): serS1 (Q82FK8), serS2 (Q82KS8)
- Streptomyces coelicolor (strain ATCC BAA-471 / A3(2) / M145): serS (Q9ZBX1)
- Streptomyces griseus subsp. griseus (strain JCM 4626 / CBS 651.72 / NBRC 13350 / KCC S-0626 / ISP 5235): serS (B1VP80)
- Stutzerimonas stutzeri (strain A1501) (Pseudomonas stutzeri): serS (A4VLU7)
- Sulfolobus acidocaldarius (strain ATCC 33909 / DSM 639 / JCM 8929 / NBRC 15157 / NCIMB 11770): serS (Q4J8I4)
- Sulfurihydrogenibium sp. (strain YO3AOP1): serS (B2VA33)
- Sulfurimonas denitrificans (strain ATCC 33889 / DSM 1251) (Thiomicrospira denitrificans (strain ATCC 33889 / DSM 1251)): serS (Q30PY7)
- Sulfurisphaera tokodaii (strain DSM 16993 / JCM 10545 / NBRC 100140 / 7) (Sulfolobus tokodaii): serS (Q970Y4)
- Sulfurovum sp. (strain NBC37-1): serS (A6QBP2)
- Symbiobacterium thermophilum (strain DSM 24528 / JCM 14929 / IAM 14863 / T): serS (Q67TJ8)
- Synechococcus elongatus (strain ATCC 33912 / PCC 7942 / FACHB-805) (Anacystis nidulans R2): serS (Q8GMR7)
- Synechococcus sp. (strain CC9311): serS (Q0I8C9)
- Synechococcus sp. (strain CC9605): serS (Q3AM35)
- Synechococcus sp. (strain CC9902): serS (Q3AV47)
- Synechococcus sp. (strain JA-2-3B'a(2-13)) (Cyanobacteria bacterium Yellowstone B-Prime): serS (Q2JKN4)
- Synechococcus sp. (strain JA-3-3Ab) (Cyanobacteria bacterium Yellowstone A-Prime): serS (Q2JXL1)
- Synechococcus sp. (strain RCC307): serS (A5GRE1)
- Synechococcus sp. (strain WH7803): serS (A5GN16)
- Synechocystis sp. (strain ATCC 27184 / PCC 6803 / Kazusa): serS (P73201)
- Syntrophobacter fumaroxidans (strain DSM 10017 / MPOB): serS (A0LI63)
- Syntrophomonas wolfei subsp. wolfei (strain DSM 2245B / Goettingen): serS (Q0B0Y5)
- Syntrophotalea carbinolica (strain DSM 2380 / NBRC 103641 / GraBd1) (Pelobacter carbinolicus): serS (Q3A7Q8)
- Teredinibacter turnerae (strain ATCC 39867 / T7901): serS (C5BIK4)
- Thermoanaerobacter pseudethanolicus (strain ATCC 33223 / 39E) (Clostridium thermohydrosulfuricum): serS (B0KAI8)
- Thermoanaerobacter sp. (strain X514): serS (B0K0Z5)
- Thermobifida fusca (strain YX): serS (Q47TZ5)
- Thermococcus gammatolerans (strain DSM 15229 / JCM 11827 / EJ3): serS (C5A226)
- Thermococcus kodakarensis (strain ATCC BAA-918 / JCM 12380 / KOD1) (Pyrococcus kodakaraensis (strain KOD1)): serS (Q5JE75)
- Thermococcus onnurineus (strain NA1): serS (B6YWW5)
- Thermococcus sibiricus (strain DSM 12597 / MM 739): serS (C6A4A3)
- Thermodesulfovibrio yellowstonii (strain ATCC 51303 / DSM 11347 / YP87): serS (B5YGU2)
- Thermomicrobium roseum (strain ATCC 27502 / DSM 5159 / P-2): serS (B9L131)
- Thermoplasma acidophilum (strain ATCC 25905 / DSM 1728 / JCM 9062 / NBRC 15155 / AMRC-C165): serS (Q9HKX5)
- Thermoplasma volcanium (strain ATCC 51530 / DSM 4299 / JCM 9571 / NBRC 15438 / GSS1): serS (Q979Z3)
- Thermosipho africanus (strain TCF52B): serS (B7IFW4)
- Thermosipho melanesiensis (strain DSM 12029 / CIP 104789 / BI429): serS (A6LJM6)
- Thermosynechococcus vestitus (strain NIES-2133 / IAM M-273 / BP-1): serS (Q8DIN0)
- Thermotoga maritima (strain ATCC 43589 / DSM 3109 / JCM 10099 / NBRC 100826 / MSB8): serS (Q9X199)
- Thermotoga neapolitana (strain ATCC 49049 / DSM 4359 / NBRC 107923 / NS-E): serS (B9K8V5)
- Thermotoga petrophila (strain ATCC BAA-488 / DSM 13995 / JCM 10881 / RKU-1): serS (A5IMJ4)
- Thermotoga sp. (strain RQ2): serS (B1LBU6)
- Thermus thermophilus (strain ATCC 27634 / DSM 579 / HB8): serS (Q5SJX7)
- Thermus thermophilus (strain ATCC BAA-163 / DSM 7039 / HB27): serS (P34945)
- Thioalkalivibrio sulfidiphilus (strain HL-EbGR7): serS (B8GQ80)
- Thiobacillus denitrificans (strain ATCC 25259 / T1): serS (Q3SJH9)
- Tolumonas auensis (strain DSM 9187 / NBRC 110442 / TA 4): serS (C4L937)
- Treponema denticola (strain ATCC 35405 / DSM 14222 / CIP 103919 / JCM 8153 / KCTC 15104): serS (Q73KB2)
- Treponema pallidum (strain DSM 117211 / Nichols): serS (O83653)
- Treponema pallidum subsp. pallidum (strain SS14): serS (B2S3N6)
- Trichlorobacter lovleyi (strain ATCC BAA-1151 / DSM 17278 / SZ) (Geobacter lovleyi): serS (B3EAQ9)
- Trichodesmium erythraeum (strain IMS101): serS (Q10YR2)
- Trichormus variabilis (strain ATCC 29413 / PCC 7937) (Anabaena variabilis): serS (Q3MCE0)
- Tropheryma whipplei (strain TW08/27) (Whipple's bacillus): serS (Q83HA1)
- Tropheryma whipplei (strain Twist) (Whipple's bacillus): serS (Q83FJ7)
- Ureaplasma parvum serovar 3 (strain ATCC 27815 / 27 / NCTC 11736): serS (B1AI95)
- Ureaplasma parvum serovar 3 (strain ATCC 700970): serS (Q9PR38)
- Ureaplasma urealyticum serovar 10 (strain ATCC 33699 / Western): serS (B5ZAT6)
- Variovorax paradoxus (strain S110): serS (C5CWN5)
- Verminephrobacter eiseniae (strain EF01-2): serS (A1WP10)
- Vesicomyosocius okutanii subsp. Calyptogena okutanii (strain HA): serS (A5CVL9)
- Vibrio atlanticus (strain LGP32) (Vibrio splendidus (strain Mel32)): serS (B7VH19)
- Vibrio campbellii (strain ATCC BAA-1116): serS (A7MSW8)
- Vibrio cholerae serotype O1 (strain ATCC 39315 / El Tor Inaba N16961): serS (Q9KSZ6)
- Vibrio cholerae serotype O1 (strain ATCC 39541 / Classical Ogawa 395 / O395): serS (A5F2H1)
- Vibrio cholerae serotype O1 (strain M66-2): serS (C3LU07)
- Vibrio parahaemolyticus serotype O3:K6 (strain RIMD 2210633): serS (Q87QP1)
- Vibrio vulnificus (strain CMCP6): serS (Q8D8M6)
- Vibrio vulnificus (strain YJ016): serS (Q7MLV2)
- Wigglesworthia glossinidia brevipalpis: serS (Q8D265)
- Wolbachia pipientis subsp. Culex pipiens (strain wPip): serS (B3CQ06)
- Wolbachia pipientis wMel: serS (Q73IW5)
- Wolbachia sp. subsp. Brugia malayi (strain TRS): serS (Q5GSH2)
- Wolinella succinogenes (strain ATCC 29543 / DSM 1740 / CCUG 13145 / JCM 31913 / LMG 7466 / NCTC 11488 / FDC 602W) (Vibrio succinogenes): serS (Q7M9J5)
- Xanthobacter versatilis: serS (A7INN1)
- Xanthomonas campestris pv. campestris (strain 8004): serS (Q4UTD4)
- Xanthomonas campestris pv. campestris (strain ATCC 33913 / DSM 3586 / NCPPB 528 / LMG 568 / P 25): serS (Q8PA92)
- Xanthomonas campestris pv. campestris (strain B100): serS (B0RUV8)
- Xanthomonas citri pv. citri (strain 306): serS (Q8PLY2)
- Xanthomonas euvesicatoria pv. vesicatoria (strain 85-10) (Xanthomonas campestris pv. vesicatoria): serS (Q3BUY8)
- Xanthomonas oryzae pv. oryzae (strain MAFF 311018): serS (Q2P3Y4)
- Xylella fastidiosa (strain 9a5c): serS (Q9PB58)
- Xylella fastidiosa (strain M12): serS (B0U3G5)
- Xylella fastidiosa (strain M23): serS (B2I631)
- Xylella fastidiosa (strain Temecula1 / ATCC 700964): serS (Q87BX8)
- Yersinia enterocolitica serotype O:8 / biotype 1B (strain NCTC 13174 / 8081): serS (A1JMG0)
- Yersinia pestis: serS (Q8ZGC4)
- Yersinia pestis (strain Pestoides F): serS (A4TN29)
- Yersinia pestis bv. Antiqua (strain Angola): serS (A9R5V2)
- Yersinia pestis bv. Antiqua (strain Antiqua): serS (Q1CA85)
- Yersinia pestis bv. Antiqua (strain Nepal516): serS (Q1CGF1)
- Yersinia pseudotuberculosis serotype I (strain IP32953): serS (Q66CJ9)
- Yersinia pseudotuberculosis serotype IB (strain PB1/+): serS (B2KA12)
- Yersinia pseudotuberculosis serotype O:1b (strain IP 31758): serS (A7FJY0)
- Yersinia pseudotuberculosis serotype O:3 (strain YPIII): serS (B1JRF0)
- Zymomonas mobilis subsp. mobilis (strain ATCC 31821 / ZM4 / CP4): serS (Q5NNV0)

This is EC 6.1.1.11, serine--tRNA ligase.
Other names: serine translase; SerRS; seryl-transfer ribonucleate synthetase; seryl-transfer ribonucleic acid synthetase; seryl-transfer RNA synthetase; seryl-tRNA synthetase
Class: Ligases (EC 6.-.-.-) > Forming carbon-oxygen bonds (EC 6.1.-.-) > Ligases forming aminoacyl-tRNA and related compounds (EC 6.1.1.-)
Comments:
- This enzyme also recognizes tRNA(Sec), the special tRNA for selenocysteine, and catalyzes the formation of L-seryl-tRNA(Sec), the substrate for EC 2.9.1.1. (part 2 of 2)
